yfdRST
Escherichia coli K-12 MG1655, RegulonDB 14.5

Location: 2474984-2476178, forward strand
Promoter sequences: the transcription start is the capital letter

Genes in order:
1. yfdR (b2361): CPS-53 (KpLE1) prophage; 5'-deoxynucleotidase
2. yfdS (b2362): CPS-53 (KpLE1) prophage; protein YfdS
3. yfdT (b2363): CPS-53 (KpLE1) prophage; protein YfdT

Transcription units:
- yfdR, yfdS, yfdT. Weak evidence.
